Pectin degradation in Escherichia coli (strain SMS-3-5 / SECEC)

Class: Glycan metabolism

Sub-pathway: 2-dehydro-3-deoxy-D-gluconate from pectin
Step 4 of 5: 4-deoxy-L-threo-5-hexosulose-uronate ketol-isomerase, gene kduI (EcSMS35_2991), UniProt B1LR41, EC 5.3.1.17
  5-dehydro-4-deoxy-D-glucuronate = 3-deoxy-D-glycero-2,5-hexodiulosonate [RHEA:23896]
  Cofactors: Zn(2+)
  Evidence for the pathway: by sequence model
